Organism: Homo sapiens
Source: TRRUST v2
Content: regulatory links found by sentence-based text mining and checked by hand

Activated targets (1):
- ELL (elongation factor for RNA polymerase II): PMID 16006523

Transcription factor: EAF1 (ELL associated factor 1)
